HutC regulon
Idiomarina loihiensis L2TR, RegPrecise 3

Biological process: Histidine utilization
Effector: cis-Urocanic acid
Regulator family: GntR/Others
Regulator locus tag: IL2452
Regulog: HutC - Alteromonadales
Regulator type: Transcription factor
Size: 12 genes in 3 operons
Method: comparative genomics reconstruction; positions are relative to the first gene's start codon

Regulated operons:
- hutC-hutU-hutH. Site: CTGCTTGTATATACAATTAT at -81 (score 6.1). Genes: hutC (IL2452): Histidine utilization repressor, GntR family; hutU (IL2451): Urocanate hydratase (EC 4.2.1.49); hutH (IL2450): Histidine ammonia-lyase (EC 4.3.1.3).
- hisG-hisD-hisC-hisB-hisH-hisA-hisF-hisI. Site: TTATTTGACTATACAACCAC at -301 (score 4.4). Genes: hisG (IL1834): ATP phosphoribosyltransferase (EC 2.4.2.17); hisD (IL1835): Histidinol dehydrogenase (EC 1.1.1.23); hisC (IL1836): Histidinol-phosphate aminotransferase (EC 2.6.1.9); hisB (IL1837): Histidinol-phosphatase (EC 3.1.3.15) / Imidazoleglycerol-phosphate dehydratase (EC 4.2.1.19); hisH (IL1838): Imidazole glycerol phosphate synthase amidotransferase subunit (EC 2.4.2.-); hisA (IL1839): Phosphoribosylformimino-5-aminoimidazole carboxamide ribotide isomerase (EC 5.3.1.16); hisF (IL1840): Imidazole glycerol phosphate synthase cyclase subunit (EC 4.1.3.-); hisI (IL1841): Phosphoribosyl-AMP cyclohydrolase (EC 3.5.4.19) / Phosphoribosyl-ATP pyrophosphatase (EC 3.6.1.31).
- hutI. Site: ATAATTGTATATACAAGCAG at -62 (score 6.1). Genes: hutI (IL2453): Imidazolonepropionase (EC 3.5.2.7).
